EFNB3 (Homo sapiens): relations recorded in Comparative Toxicogenomics Database

EFNB3 is affected by 2-methylcholine [PMID 21179406]; 5-aza-2'-deoxycytidine [PMID 23300844]; Arsenic [PMID 32525701]; FR900359 [PMID 37730182]; Licochalcone B [PMID 33647349]; N(alpha)-methyl-L-tryptophan [PMID 31054353]; Silver [PMID 26551752]; acrylamide [PMID 32763439]; aflatoxin B1 [PMID 30157460]; benzo[a]pyrene [PMID 27901495]; cisplatin [PMID 23300844]; coumestrol [PMID 19167446]; dioxygen [PMID 26516004]; nickel atom [PMID 24768652]; niclosamide [PMID 36318118]; paracetamol [PMID 26690555]; propanal [PMID 26079696]; silicon dioxide [PMID 25895662]; sodium arsenite [PMID 17879257]; sunitinib [PMID 31533062]; temozolomide [PMID 31758290]; valproic acid [PMID 23179753, 27188386].